hexaketide pyrone (cpd22994) in ModelSEED biochemistry

formula C12H9O5, charge -1, mass 234.0; SMILES Cc1cc(O)cc(O)c1-c1cc(=O)cc([O-])o1; InChIKey XTHVOFFCNAKAPY-UHFFFAOYSA-M

MetaCyc CPD-11553

Formed in:
- 5 H+ + 6 Malonyl-CoA => H2O + 6 CoA + 6 CO2 + hexaketide pyrone (rxn21081, EC 2.3.1.-)
- aloenin => hexaketide pyrone + D-Glucose (rxn21084)
- Acetyl-CoA + 4 H+ + 5 Malonyl-CoA => H2O + 6 CoA + 5 CO2 + hexaketide pyrone (rxn21128)
- 2 NADPH + O2 + Acetyl-CoA + 6 H+ + 5 Malonyl-CoA => 3 H2O + 2 NADP + 6 CoA + 5 CO2 + hexaketide pyrone (rxn42617)
- aloenin => D-Glucose + hexaketide pyrone (rxn44814)